putrescine degradation III

Organism: Homo sapiens
Source: HumanCyc (Pathway Commons 12) PWY-0

General Backround Polyamines (the most common of which are putrescine, spermidine and spermine), a group of positively charged small molecules present in virtually in all living organisms, have been implicated in many biological processes, including binding to nucleic acids, stabilizing membranes, and stimulating several enzymes (PMID 3157043, 4873311, 1409623, 2185470). Although polyamines are clearly necessary for optimal cell growth, a surplus of polyamines can cause inhibition of growth and protein synthesis (PMID 8223591), and thus a balance is desired between the production and breakdown of polyamines Several metabolic pathways for the degradation of putrescine are known. About This Pathway This pathway, which involves acetylated intermediates, was discovered in mammalian brain (PMID 4156831); it starts with the acetylation of putrescine, followed by oxidative deamination, through cpd-30, to 4-acetamidobutanoate, and subsequent transformation to 4-aminobutanoate. 4-aminobutanoate is then fed to the GABA shunt (see glutamate degradation III (via 4-aminobutyrate)), by which it is degraded to succinate, and transferred to the tca. In contrast to putrescine, which is a substrate of diamine oxidase, cpd-569 is deaminated by monoamine oxidase.
References, PMID: 4156831

Steps in order:

(1) putrescine + acetyl-CoA → N-acetylputrescine + coenzyme A + H+
Equation: putrescine + acetyl-CoA → N-acetylputrescine + coenzyme A + H+
Compartment: cytosol
Enzyme or catalyst: Diamine acetyltransferase 2 (SAT2) | SSAT (SAT1) (EC 2.3.1.57)
Followed by: step 2

(2) N-acetylputrescine + H2O + oxygen → 4-acetamidobutanal + ammonia + hydrogen peroxide + H+
Equation: N-acetylputrescine + O2 + H2O → ammonia + hydrogen peroxide + H+ + 4-acetamidobutanal
Compartment: cytosol
Enzyme or catalyst: MAO-A (MAOA) [mitochondrial membrane part] | MAO-B (MAOB) [mitochondrial envelope] | MAO-B with cofactor FAD (EC 1.4.3.4)
It has been shown that cpd-569 is a substrate for this enzyme in mammalian brain. This was done in vitro using rat brain mitochondrial preparations and in vivo in mouse brain. In addition, cpd-569 has been detected in human brain (PMID 4156831) and reviewed in (PMID 15221502).
Where:
  MAO-B = complex of 2 MAO-B (MAOB)
References, PMID: 4156831
Followed by: step 3

(3) 4-acetamidobutanal + NAD+ + H2O → 4-acetamidobutanoate + NADH + 2 H+
Equation: H2O + NAD+ + 4-acetamidobutanal → 4-acetamidobutanoate + NADH + 2 H+
Compartment: cytosol
Enzyme or catalyst: Aldehyde dehydrogenase family 3 member B2 (ALDH3B2) | aldehyde dehydrogenase (HS17339-MONOMER) | Aldehyde dehydrogenase family 3 member B1 (ALDH3B1) | Aldehyde dehydrogenase, dimeric NADP-preferring (ALDH3A1) | Fatty aldehyde dehydrogenase (ALDH3A2) [membrane] | Aldehyde dehydrogenase X, mitochondrial (ALDH1B1) [mitochondrion] | ALDHI (EC 1.2.1.3)
Where:
  ALDHI = complex of 4 mitochondrial aldehyde dehydrogenase subunit (ALDH2)
References, PMID: 10631996
Followed by: step 4

(4) 4-acetamidobutanoate + H2O → 4-aminobutanoate + acetate
Equation: 4-acetamidobutanoate + H2O → 4-aminobutanoate + acetate
Compartment: cytosol
EC 3.5.1.63

Genes (11): ALDH1B1, ALDH2, ALDH3A1, ALDH3A2, ALDH3B1, ALDH3B2, HS17339-MONOMER, MAOA, MAOB, SAT1, SAT2